Unveiling the last missing link of the cardiolipin synthetic pathway in mitochondria
Unveiling the last missing link of the cardiolipin synthetic pathway in mitochondria. Yasushi Tamura, et al. Aging (Albany NY). 2013 Jun;5(6):392-393. PMC3824408, F1

PM, plasma membrane; ER, endoplasmic reticulum; OM, mitochondrial outer embrane; IMS, mitochondrial intermembrane space; PS, phosphatidyl serine; PGP, phosphatidyl glycerol phosphate; PG, phosphatidyl glycerol.

Possible Homo sapiens genes, matched automatically to the figure's text: CDS1, ART5, PGP, PGS1
